# PTF1-L complex (Ptf1a, Tcf12, Rbpjl)
Organism: Rattus norvegicus
Source: CORUM 5.0

Subunits:
1. Ptf1a
2. Rbpjl
3. Tcf12